Possible Homo sapiens genes, matched automatically to the figure's text: SRC, GSK3B, CTNNB1

Caption: Illustration for the mechanism underlying s-IL-15Rα–induced EMT, migration, and invasion of human RCCs. When s-IL-15Rα binds to tmb-IL-15 in RCC, Src-dependent PI3K/Akt/GSK-3β/β-catenin pathway is activated and responsible for EMT induction. However, Src-FAK and Src-Erk1/2 signaling are also triggered by s-IL-15Rα/tmb-IL-15 interaction and involved in s-IL-15Rα–induced migration and invasion properties of RCC.
Paper: Transmembrane-Bound IL-15–Promoted Epithelial-Mesenchymal Transition in Renal Cancer Cells Requires the Src-Dependent Akt/GSK-3β/β-Catenin Pathway. Huaqin Yuan, et al. Neoplasia. 2015 May;17(5):410-420. PMC4468369, Figure 7
Pathway figure: Illustration for the mechanism underlying s-IL-15RA–induced EMT, migration, and invasion of human RCCs
